EC 1.3.1.20: trans-1,2-dihydrobenzene-1,2-diol dehydrogenase (BRENDA) (part 2 of 3)
Reaction: trans-1,2-Dihydrobenzene-1,2-diol + NADP+ = catechol + NADPH + H+

Miyabe, Y.; Amano, T.; Deyashiki, Y.; Hara, A.; Tsukada, F. Kinetic studies of the inhibition of a human liver 3alpha-hydroxysteroid/dihydrodiol dehydrogenase isozyme by bile acids and anti-inflammatory drugs (1995), Biol. Pharm. Bull., 18, 9-12.
Organisms: Homo sapiens
Protein: DD2
Natural substrates and products: involved in the metabolism of steroid hormones and polycyclic aromatic hydrocarbons, and also in the reduction of ketone-containing drugs
Substrates and products: (S)-indan-1-ol + NADP+ -> ?; trans-1,2-dihydrobenzene-1,2-diol + NAD(P)+ -> catechol + NAD(P)H
Cofactors: NADP+; NADPH
Inhibitors (-): Dehydrolithocholic acid (DD2); Flufenamic acid (DD2); indomethacin (DD2); lithocholic acid (DD2); DD2, product inhibition and inhibition mechanism of bile acids and anti-inflammatory drugs; naproxen (DD2); ursodeoxylithocholic acid (DD2)
Ki: 0.00004 mM for lithocholic acid (DD2); 0.00006 mM for ursodeoxylithocholic acid (DD2); 0.00009 mM for Dehydrolithocholic acid (DD2); 0.0006 mM for Flufenamic acid (DD2); 0.0011 mM for naproxen (DD2); 0.076 mM for indomethacin (DD2)
Source tissue: liver
Names used: DD; dihydrodiol dehydrogenase

Sato, K.; Nakanishi, M.; Deyashiki, Y.; Hara, A.; Matsuura, K.; Ohya, I. Purification and characterization of dimeric dihydrodiol dehydrogenase from dog liver (1994), J. Biochem., 116, 711-717.
Organisms: Canis sp.
Substrates and products: 2,3-heptanedione + NADPH -> ?; 2,3-hexanedione + NADPH -> ?; 2,3-pentanedione + NADPH -> ?; 3-deoxyglucosone + NADPH -> ?; 3-nitrobenzaldehyde + NADPH -> 3-nitrobenzylalcohol + NADP+; 4-nitrobenzaldehyde + NAD(P)H -> 4-nitrobenzylalcohol + NAD(P)+; acetoin + NADP+ -> ?; camphorquinone + NAD(P)H -> (1R)-1,7,7-trimethylbicyclo[2.2.1]heptane-2,3-diol + NADP+; cis-1,2-dihydrobenzene-1,2-diol + NAD(P)+ -> catechol + NAD(P)H (not:); D-glyceraldehyde + NADPH -> ?; D-lactaldehyde + NADP+ -> ?; diacetyl + NADPH -> ?; dihydroxyacetone + NADPH -> ?; ethyl pyruvate + NADPH -> ethyl lactate + NADP+; L-glyceraldehyde + NADPH -> ?; L-lactaldehyde + NADP+ -> ?; methyl pyruvate + NADPH -> methyl lactate + NADP+; methylglyoxal + NADPH -> ?; phenyl-1,2-propanedione + NADPH -> ?; phenylglyoxal + NADPH -> ?; pyridine-3-aldehyde + NADPH -> ?; trans-1,2-dihydrobenzene-1,2-diol + NAD(P)+ <=> catechol + NAD(P)H; trans-naphthalene dihydrodiol + NAD(P)+ <=> ?; [1R,2R]-trans-cyclohexanediol + NADP+ -> ?
Cofactors: NADP+; NADPH
Inhibitors (-): 4-hydroxyacetophenone; 4-hydroxybenzaldehyde; 4-hydroxybenzophenone; 4-hydroxyphenylglyoxal; ascorbate; Cibacron blue; isoascorbic acid; p-chloromercuriphenyl sulfonate
Specific activity: 5.65 µmol/min/mg (purified enzyme)
Source tissue: adrenal gland; heart; intestine; kidney; lens; liver; lung; spleen; testis
Subunits: dimer (2 * 39000, SDS-PAGE)
Molecular weight: 39000 Da (2 * 39000, SDS-PAGE); 65000 Da (gel filtration)
Names used: DD; dihydrodiol dehydrogenase

Deyashiki, Y.; Tamada, Y.; Miyabe, Y.; Nakanishi, M.; Matsuura, K.; Hara, A. Expression and kinetic properties of a recombinant 3alpha-hydroxysteroid/dihydrodiol dehydrogenase isoenzyme of human liver (1995), J. Biochem., 118, 285-290.
Organisms: Homo sapiens
Protein: DD4
Substrates and products: (R)-indan-1-ol + NADP+ -> ?; (S)-indan-1-ol + NADP+ -> ?; 5alpha-dihydrotestosterone + NADPH + H+ -> 5alpha-androstan-3alpha,17beta-diol + NADP+; 5beta-androstan-3,17-dione + NADPH -> 5beta-androstan-3alpha-ol-17-one + NADP+; 5beta-androstan-3alpha,17beta-diol + NADP+ -> 5beta-androstan-3,17-dione + NADPH; 5beta-dihydrocortisone + NADPH -> ?; 5beta-pregnan-3,20-diol + NADP+ -> 5beta-pregnan-20-ol-3-one + NADPH; 5beta-pregnan-3,20-dione + NADPH -> 3alpha-hydroxy-5beta-pregnan-20-one + NADP+; 7alpha-hydroxy-5beta-cholestan-3-one + NADPH -> ?; androsterone + NADPH -> ?; cholic acid + NADP+ -> ?; lithocholic acid + NADP+ -> ?; pyridine-3-aldehyde + NADPH -> ?; trans-1,2-dihydrobenzene-1,2-diol + NAD(P)+ -> catechol + NAD(P)H; trans-naphthalene dihydrodiol + NAD(P)+ -> ?
Cofactors: NADP+
Inhibitors (-): 1-Indanone (recombinant DD4); 17beta-estradiol (DD4, recombinant enzyme); 3',3'',5',5''-tetrabromophenolphthalein (recombinant DD4); Betamethasone (DD4, recombinant enzyme); Bromophenol blue (recombinant DD4); dexamethasone (DD4, recombinant enzyme); Flufenamic acid (DD4, recombinant enzyme); Hexestrol (DD4, recombinant enzyme); indomethacin (recombinant DD4); Phenol red (recombinant DD4); Phenolphthalein (DD4, recombinant enzyme, inhibition mechanism); phenolphthalein phosphate (recombinant DD4); Thymolphthalein (recombinant DD4)
Ki: 0.00008 mM for Phenolphthalein (recombinant DD4); 0.15 mM for 1-Indanone (recombinant DD4)
Specific activity: 2.23 µmol/min/mg (recombinant DD4, substrate (S)-indan-1-ol)
Source tissue: liver
Subunits: monomer (1* 35000, recombinant DD4, 1 * 36000, native DD4, SDS-PAGE)
Molecular weight: 35000 Da (recombinant DD4, gel filtration); 36000 Da (DD4, native PAGE)
Cloning: DD4, expression in Escherichia coli JM109
Names used: DD; dihydrodiol dehydrogenase

Nanjo, H.; Adachi, H.; Morihana, S.; Mizoguchi, T.; Nishihara, T.; Terada, T. Enzymic characterization of a novel bovine liver dihydrodiol dehydrogenase - reaction mechanism and bile acid dehydrogenase activity (1995), Biochim. Biophys. Acta, 1244, 53-61.
Organisms: Bos taurus
Protein: DD1 and DD3
Substrates and products: (S)-indan-1-ol + NADP+ -> ? (DD3); 1-acenaphthenol + NAD(P)+ -> ? (DD3); chenodeoxycholic acid + NADP+ -> ? (DD1); cholic acid + NADP+ -> ? (DD1); deoxycholic acid + NADP+ -> ? (DD1); lithocholic acid + NADP+ -> ? (DD1, DD3); taurochenodeoxycholic acid + NADP+ -> ? (DD1, DD3); taurocholic acid + NADP+ -> ? (DD1); taurolithocholic acid + NADP+ -> ? (DD1, DD3); trans-1,2-dihydrobenzene-1,2-diol + NAD(P)+ -> catechol + NAD(P)H (DD3); trans-naphthalene dihydrodiol + NAD(P)+ -> ? (DD3)
Cofactors: NADP+; NADPH
Inhibitors (-): DD3, product inhibition studies
KM: 0.0016 mM for lithocholic acid (DD1); 0.0038 mM for taurolithocholic acid (DD1); 0.0045 mM for chenodeoxycholic acid (DD1); 0.0045 mM for deoxycholic acid (DD1); 0.017 mM for lithocholic acid (DD3); 0.018 mM for taurochenodeoxycholic acid (DD1); 0.033 mM for taurolithocholic acid (DD3); 0.16 mM for cholic acid (DD1); 0.21 mM for taurocholic acid (DD1); 0.28 mM for trans-benzenedihydrodiol; 0.33 mM for (S)-1-indanol (DD3); 0.54 mM for 1-Acenaphthenol (DD3); 0.89 mM for taurochenodeoxycholic acid (DD3); 1.5 mM for trans-naphthalenedihydrodiol (DD3)
kcat: 0.0065 s-1 for lithocholic acid (DD1); 0.0115 s-1 for chenodeoxycholic acid (DD1); 0.045 s-1 for cholic acid (DD1); 0.07 s-1 for taurocholic acid (DD1); 0.0817 s-1 for taurolithocholic acid (DD1); 0.0867 s-1 for lithocholic acid (DD3); 0.133 s-1 for deoxycholic acid (DD1); 0.217 s-1 for taurolithocholic acid (DD3); 0.367 s-1 for taurochenodeoxycholic acid (DD1); 0.417 s-1 for (S)-1-indanol (DD3); 0.583 s-1 for trans-benzene dihydrodiol (DD3); 0.65 s-1 for trans-naphthalene dihydrodiol (DD3); 0.783 s-1 for taurochenodeoxycholic acid (DD3); 2 s-1 for 1-Acenaphthenol (DD3)
Localisation: cytoplasm
Source tissue: liver
Purification: DD1 and DD3
Names used: DD

Hoog, S.S.; Pawlowski, J.E.; Alzari, P.M.; Penning, T.M.; Lewis, M. Three-dimensional structure of rat liver 3.alpha-hydroxysteroid/dihydrodiol dehydrogenase: a member of the aldo-keto reductase superfamily (1994), Proc. Natl. Acad. Sci. USA, 91, 2517-2521.
Organisms: Rattus norvegicus
Reaction and mechanism: trans-1,2-dihydrobenzene-1,2-diol + NADP+ = catechol + NADPH + H+ (cofactor binding and catalytic triad, alpha/beta-barrel structure); trans-1,2-dihydrobenzene-1,2-diol + NADP+ = catechol + NADPH + H+ (enzyme is multifunctional: 3alpha-hydroxysteroid dehydrogenase activity, EC 1.1.1.50, dihydrodiol dehydrogenase activity, EC 1.3.1.20, and 9-, 11-, and15-hydroxyprostaglandin dehydrogenase activity, belongs to aldo-keto reductase superfamily)
Natural substrates and products: reduces biologically important 3-oxo steroids of the androstane, pregnane, and cholane series
Substrates and products: 3-keto steroid + NAD(P)H -> 3alpha-hydroxy steroid + NAD(P)+ (reduces biologically important 3-oxo steroids of the androstane, pregnane, and cholane series); oxidation of trans-dihydrodiols of polycyclic hydrocarbons and in this way suppression of formation of anti-diol epoxid carcinogens
Cofactors: NADH; NADP+
Inhibitors (-): inhibition by nonsteroidal antiinflammatory drugs
Source tissue: liver
Variants: C170A (kinetically similar to wild-type); C217A (4fold increase in Km for 5alpha-androstan-3,17-dione and 2fold increase in Km for NADH); sequence analysis
Subunits: monomer (1 * 37029, cDNA sequence determination)
Molecular weight: 37029 Da (1 * 37029, cDNA sequence determination)
Crystal structure: vapour diffusion at 22°C in 100 mM sodium citrate, polyethylene glycol 6000 25%, 120 mM ammonium sulfate, pH 5.8, x-ray analysis
Application: medicine (enzyme can be used for screening of antiinflammatory potency of drugs)

El-Kabbani, O.; Chung, R.P.T.; Ramsland, P.A.; Asada, Y.; Ishikura, S.; Usami, N.; Hara, A. Crystallization and preliminary x-ray diffraction analysis of monkey dimeric dihydrodiol dehydrogenase (2002), Acta Crystallogr. Sect. D, 58, 163-164.
Organisms: Macaca fuscata
Protein: japanese monkey
Reaction and mechanism: trans-1,2-dihydrobenzene-1,2-diol + NADP+ = catechol + NADPH + H+ (identical with D-xylose dehydrogenase EC 1.1.1.179)
Substrates and products: catalyzes oxidation of trans-dihydrodiols of aromatic hydrocarbons to corresponding catechols and oxidation of several pentoses
Cofactors: NADP+
Source tissue: kidney
Subunits: dimer
Crystal structure: vapour diffusion at 295 K with NADPH, growth for 2 days, buffer A: 1.5 M ammoinum phosphate, 0.1 M sodium citrate, pH 5.6 + buffer B: 10 mM Tris-HCl, 2 mM 2-mercaptoethanol, pH 8.5, preliminary x-ray structure analysis
Cloning: expression in Escherichia coli
Names used: DD

Hara, A.; Matsuura, K.; Tamada, Y.; Sato, K.; Miyabe, Y.; Deyashiki, Y.; Ishida, N. Relationship of human liver dihydrodiol dehydrogenases to hepatic bile-acid-binding protein and an oxidoreductase of human colon cells (1996), Biochem. J., 313, 373-376.
Organisms: Homo sapiens
Protein: AKR1C1 (Q04828) (DD1, DD2)
Substrates and products: (S)-indan-1-ol + NADP+ -> ? (recombinant DD1, DD1, DD2); (S)-tetralol + NADP+ -> ? (DD1, DD2, recombinant DD1); 5beta-androstan-3alpha,17beta-diol + NADP+ -> 5beta-androstan-3,17-dione + NADPH (DD1, DD2, recombinant DD1); 5beta-pregnan-3,20-diol + NADP+ -> 5beta-pregnan-20-ol-3-one + NADPH (DD1, DD2, recombinant DD1); trans-1,2-dihydrobenzene-1,2-diol + NAD(P)+ -> catechol + NAD(P)H (DD1, DD2, recombinant DD1)
Cofactors: NADP+; NADPH
Inhibitors (-): 1,10-phenanthroline (DD1, recombinant DD1, but DD2 less sensitive); 1,7-phenanthroline (DD1, recombinant DD1, but DD2 less sensitive); chenodeoxycholic acid (DD2 very sensitive, DD1 less sensitive, recombinant DD1); Flufenamic acid (DD1, DD2, recombinant DD1); Hexestrol (DD1, DD2, recombinant DD1); Ibuprofen (very sensitive: DD2, less sensitive: DD1, recombinant DD1); indomethacin (DD1, DD2, recombinant DD1); lithocholic acid (DD2, DD1, recombinant DD1); Ursodeoxycholic acid (very sensitiv: DD2, less sensitiv: DD1, recombinant DD1)
kcat: 0.0317 s-1 for trans-benzene dihydrodiol (DD2); 0.0533 s-1 for trans-benzene dihydrodiol (DD1); 0.145 s-1 for trans-benzene dihydrodiol (recombinant DD1); 0.158 s-1 for (S)-indan-1-ol (DD2); 0.167 s-1 for (S)-indan-1-ol (DD1); 0.417 s-1 for (S)-indan-1-ol (DD1 recombinant)
Specific activity: 11 µmol/min/mg (DD2)
Source tissue: liver
Cloning: DD1, expression in Escherichia coli
Purification: DD1, recombinant from Escherichia coli

Burczynski, M.E.; Harvey, R.G.; Penning, T.M. Expression and characterization of four recombinant human dihydrodiol dehydrogenase isoforms: oxidation of trans-7,8-dihydroxy-7,8-dihydrobenzo[a]pyrene to the activated o-quinone metabolite benzo[a]pyrene-7,8-dione (1998), Biochemistry, 37, 6781-6790.
Organisms: Homo sapiens
Protein: AKR1C3 (P42330) (DD1, DD2, DD4, type 2 3alpha-hydroxysteroid/dihydrodiol dehydrogenase)
Reaction and mechanism: trans-1,2-dihydrobenzene-1,2-diol + NADP+ = catechol + NADPH + H+ (isoforms belong to aldo-keto reductase superfamily)
Substrates and products: (S)-indan-1-ol + NADP+ -> ?; 1-acenaphthenol + NAD(P)+ -> ? (recombinant: DD1, DD2, and 3alpha-hydroysteroid dehydrogenase/dihydrodiol dehydrogenase); 1-indanol + NADP+ -> 3H-inden-1-ol + NADPH; androsterone + NADPH -> ? (recombinant DD4); trans-1,2-dihydrobenzene-1,2-diol + NAD(P)+ -> catechol + NAD(P)H; trans-7,8-dihydroxy-7,8-dihydrobenzo[a]pyrene + NADP+ -> benzo[a]-pyrene-7,8-dione + NADPH (DD1, DD2, DD4, 3alpha-hydroxysteroid/dihydrodiol dehydrogenase; product: product is potent carcinogen)
Cofactors: NADP+
KM: 0.0035 mM for androsterone (DD4, DD2); 0.017 mM for trans-benzene dihydrodiol (DD4); 0.022 mM for 1-Acenaphthenol (DD1, DD2); 0.048 mM for 1-Indanol (DD1); 0.07 mM for 1-Acenaphthenol (3alpha-hydroxysteroid/dihydrodiol dehydrogenase); 0.14 mM for 1-Acenaphthenol (DD4); 0.15 mM for trans-benzene dihydrodiol (DD1); 0.17 mM for 1-Indanol (DD4); 0.32 mM for trans-benzene dihydrodiol (3alpha-hydroxysteroid/dihydrodiol dehydrogenase); 0.94 mM for 1-Indanol (DD2); 1.4 mM for 1-Indanol (3alpha-hydroxysteroid/dihydrodiol dehydrogenase); 1.8 mM for trans-benzene dihydrodiol (DD2)
kcat: 0.00667 s-1 for androsterone (DD2); 0.015 s-1 for trans-benzene dihydrodiol (3alpha-hydroxysteroid/dihydrodiol dehydrogenase); 0.0183 s-1 for trans-benzene dihydrodiol (DD2); 0.0183 s-1 for androsterone (DD4); 0.0333 s-1 for trans-benzene dihydrodiol (DD4); 0.0483 s-1 for trans-benzene dihydrodiol (DD1); 0.0867 s-1 for (S)-indan-1-ol (3alpha-hydroxysteroid/dihydrodiol dehydrogenase); 0.125 s-1 for 1-Acenaphthenol (DD4); 0.158 s-1 for (S)-indan-1-ol (DD4); 0.163 s-1 for (S)-indan-1-ol (DD2); 0.208 s-1 for (S)-indan-1-ol (DD1); 0.417 s-1 for 1-Acenaphthenol (3alpha-hydroxysteroid/dihydrodiol dehydrogenase); 0.49 s-1 for 1-Acenaphthenol (DD1); 0.585 s-1 for 1-Acenaphthenol (DD2)
Specific activity: 0.21 µmol/min/mg (DD4, substrate androsterone); 2.1 µmol/min/mg (recombinant DD1, substrate 1-acenaphthenol); 2.5 µmol/min/mg (recombinant DD2, substrate 1-acenaphthenol); 2.8 µmol/min/mg (recombinant 3alpha-hydroxysteroid/dihydrodiol dehydrogenase)
Source tissue: liver (cDNAs isolated from HepG2 hepatoma cell line)
Cloning: DD1, DD2, DD4, type 2 3alpha-hydroxysteroid/dihydrodiol dehydrogenase, expression in Escherichia coli
Purification: DD1, DD2, DD4 and 3alpha-hydroxysteroid dehydrogenase/dehydrodiol dehydrogenase, all recombinant from Escherichia coli

Matsuura, K.; Hara, A.; Deyashiki, Y.; Iwasa, H.; Kume, T.; Ishikura, S.; Shiraishi, H.; Katagiri, Y. Roles of the C-terminal domains of human dihydrodiol dehydrogenase isoforms in the binding of substrates and modulators: probing with chimeric enzymes (1998), Biochem. J., 336, 429-436.
Organisms: Homo sapiens
Protein: DD1, DD4
Substrates and products: (S)-indan-1-ol + NADP+ -> ? (DD1, DD4, mutant CDD1-4, mutant CDD4-1)
Cofactors: NADP+
Activators (+): bezafibric acid (DD4); Clofibric acid (DD4, CDD4-1); fenofibric acid (DD4, CDD4-1); Sulfobromophthalein (DD4, CDD4-1)
Inhibitors (-): 1,10-phenanthroline (recombinant: DD1, DD4, CDD1-4, CDD4-1); Betamethasone (recombinant: DD1, DD4, CDD1-4, CDD4-1); Flufenamic acid (recombinant: DD1, DD4, CDD1-4, CDD4-1); Hexestrol (recombinant: DD1, DD4, CDD1-4, CDD4-1); indomethacin (recombinant: DD1, DD4, CDD1-4, CDD4-1); Medroxyprogesterone acetate (recombinant: DD1, DD4, CDD1-4, CDD4-1); Phenolphthalein (recombinant: DD1, DD4, CDD1-4, CDD4-1)
Source tissue: liver
Variants: C87S (DD1 mutant); L54V (DD1 mutant, increase in activity towards (S)-indan-1-ol and bile-acids, increased Km for trans-benzene dihydrodiol); CDD1-4 mutant consisting of DD1 with C-terminal end of DD4 shows 10-37fold increase in Km for indan-1-ol and 1,2,3,4-tetrahydronaphth-1-ol and significantly decreased activity towards androstanes, higher activity with bile-acids and 5beta-steroid than DD1; CDD4-1 mutant consisting of DD4 with C-terminal end of DD1shows new stereospecificity toward indan-1-ol stereomers and increased Km-values with bile acids and 3-hydroxysteroids compared to DD4; Q172L (DD1 mutant); R170H (DD1 mutant); R47H (DD1 mutant); T38V (DD1 mutant); V151M (DD1 mutant)
Cloning: DD1, DD4, CDD1-4, CDD4-1, all expressed in Escherichia coli
Purification: DD1, DD4, CDD1-4, CDD4-1, all recombinant from Escherichia coli

Matsuura, K.; Deyashiki, Y.; Sato, K.; Ishida, N.; Miwa, G.; Hara, A. Identification of amino acid residues responsible for differences in substrate specificity and inhibitor sensitivity between two human liver dihydrodiol dehydrogenase isoenzymes by site-directed mutagenesis (1997), Biochem. J., 323, 61-64.
Organisms: Homo sapiens
Source tissue: liver
Organism: DD1, DD2

Bennett, M.J.; Albert, R.H.; Jez, J.M.; Ma, H.; Penning, T.M.; Lewis, M. Steroid recognition and regulation of hormone action: crystal structure of testosterone and NADP+ bound to 3alpha-hydroxysteroid/dihydrodiol dehydrogenase (1997), Structure, 5, 799-812.
Organisms: Rattus norvegicus
Reaction and mechanism: trans-1,2-dihydrobenzene-1,2-diol + NADP+ = catechol + NADPH + H+ (structure analysis reveals that the enzyme belongs to the aldo-keto reductase superfamily, like 3alpha-hydroxysteroid dehydrogenase, 17beta-hydroxysteroid dehydrogenase, 20alpha-hydroxysteroid dehydrogenase, aldose reductase, and aldehyde reductase); trans-1,2-dihydrobenzene-1,2-diol + NADP+ = catechol + NADPH + H+ (enzyme termed 3alpha-hydroxysteroid/dihydrodiol dehydrogenase, structure-based catalytic mechanism analysis, ordered bi-bi mechanism); trans-1,2-dihydrobenzene-1,2-diol + NADP+ = catechol + NADPH + H+ (cofactor binding and catalytic triad, alpha/beta-barrel structure); trans-1,2-dihydrobenzene-1,2-diol + NADP+ = catechol + NADPH + H+ (termed AKR1C as member of the aldo-keto-superfamily, overview)
Natural substrates and products: 5alpha-dihydrotestosterone + NADPH + H+ <=> 5alpha-androstan-3alpha,17beta-diol + NADP+
Substrates and products: 3-keto steroid + NAD(P)H <=> 3alpha-hydroxy steroid + NAD(P)+
Cofactors: NADP+; NADPH
Source tissue: liver
Subunits: monomer (1 * 37029, sequence determination)
Molecular weight: 37029 Da (1 * 37029, sequence determination)
Crystal structure: complexed with NADP+ and testosterone, 10fold molar excess of NADP+, 'waterbug' dialysis method in 10 mM potassium phosphate buffer, pH 7.0, containing 1 mM EDTA, 1 mM 2-mrcapthoethanol, 5% acetonitrile and 0.2 mM testosterone, and crystallization in presence of polethylene glycol 8000 in hanging drops at room temperature, single crystals; cryocrystallization: crystals were soaked in 21% polyethylene glycol 8000, 0.1 M sodium cacodylate, pH 6.4, 1.25 mM NADP+, 0.1 mM testosterone and 15% 2-methyl-2,4-pentanediol as cryoprotectant; structure determination, cofactor and substrate binding site, and model building
Cloning: overexpression in Escherichia coli

Deng, H.B.; Adikari, M.; Parekh, H.K.; Simpkins, H. Ubiquitous induction of resistance to platinum drugs in human ovarian, cervical, germ-cell and lung carcinoma tumor cells overexpressing isoforms 1 and 2 of dihydrodiol dehydrogenase (2004), Cancer Chemother. Pharmacol., 54, 301-307.
Organisms: Homo sapiens
Protein: Cell lines constitutively overexpressing enzyme isoform 1 or 2
Substrates and products: 1-acenaphthol + NADP+ -> acenaphthylen-1-ol + NADPH
Cofactors: NADPH
Inhibitors (-): carboplatin (50% inhibition at 0.0358 mM, parental 2008 cell, at 0.578, 2008/C13* cell, at 0.0974 mM, 2008 cell expressing isoform 1, at 0.0871 mM, 2008 cell expressing isoform 2); cisplatin (50% inhibition at 0.0021 mM, parental 2008 cell, at 0.0186, 2008/C13* cell, at 0.0161 mM, 2008 cell expressing isoform 1, at 0.0062 mM, 2008 cell expressing isoform 2); doxorubicin hydrochloride (50% inhibition at 0.000706 mM, parental 2008 cell, at 0.000377, 2008/C13* cell, at 0.000375 mM, 2008 cell expressing isoform 2); melphalan (50% inhibition at 0.009 mM, parental 2008 cell, at 0.0088, 2008/C13* cell, at 0.0057 mM, 2008 cell expressing isoform 2); further values for other cell lines; paclitaxel (50% inhibition at 0.0000393 mM, parental 2008 cell, at 0.0000101, 2008/C13* cell, at 0.0000283 mM, 2008 cell expressing isoform 2); vincristine (50% inhibition at 0.000021 mM, parental 2008 cell, at 0.000016, 2008/C13* cell, at 0.0000136 mM, 2008 cell expressing isoform 2)
Specific activity: further values for more cell lines; 0.0067 µmol/min/mg (pH 7.4, cytosolic fraction of parental 2008 cell); 0.0213 µmol/min/mg (pH 7.4, cytosolic fraction of 2008 cell expressing isoform 2); 0.0263 µmol/min/mg (pH 7.4, cytosolic fraction of 2008 cell expressing isoform 1); 0.0328 µmol/min/mg (pH 7.4, cytosolic fraction of 2008/C13* cell)
Source tissue: carcinoma cell (ovarian carcinoma cell A2780 and SKOV-3, cisplatin-sensitive and cisplatin-resistant cell 2008 and 2008/C13*, cervical carcinoma cell A431, germ-cell tumor Tera-2, lung adenocarcinoma cell Calu-6)

Seike, K.; Murata, M.; Hirakawa, K.; Deyashiki, Y.; Kawanishi, S. Oxidative DNA damage induced by benz[a]anthracene dihydrodiols in the presence of dihydrodiol dehydrogenase (2004), Chem. Res. Toxicol., 17, 1445-1451.
Organisms: Mus musculus
Protein: recombinant protein expressed in Escherichia coli
Natural substrates and products: enzyme catalyzes formation of benz[a]anthracene-1,2-dihydrodiol which causes Cu[II]-mediated DNA damage including 8-oxo-7,8-dihydro-2-deoxyguanosine formation in the presence of NAD+
Application: medicine (enzyme may play an important role in benz[a]pyrene carcinogenesis via oxidative DNA damage)

Higaki, Y.; Kamiya, T.; Usami, N.; Shintani, S.; Shiraishi, H.; Ishikura, S.; Yamamoto, I.; Hara, A. Molecular characterization of two monkey dihydrodiol dehydrogenases (2002), Drug Metab. Pharmacokinet., 17, 348-356.
Organisms: Macaca fascicularis, Macaca fuscata fuscata
Protein: AKR1C4 (Q95JH5), AKR1C1 (Q95JH7) (AKR1C4 (Q95JH5): isoform DD4; AKR1C1 (Q95JH7): isoform DD1, recombinant enzyme) [Macaca fascicularis]; AKR1C4 (Q95JH4), AKR1C1 (Q95JH6) (AKR1C4 (Q95JH4): isoform DD4, recombinant enzyme; AKR1C1 (Q95JH6): isoform DD1) [Macaca fuscata fuscata]
Substrates and products: (R)-tetralol + NADP+ -> ? [Macaca fascicularis]; (R)-tetralol + NADP+ <=> ? + NADPH (dehydrogenase activity) [Macaca fascicularis, Macaca fuscata fuscata]; (S)-(+)-1,2,3,4-tetrahydronaphth-1-ol + NADP+ -> ? + NADPH [Macaca fuscata fuscata]; (S)-(+)-1,2,3,4-tetrahydronaphth-1-ol + NADP+ <=> ? + NADPH (dehydrogenase activity) [Macaca fuscata fuscata]; (S)-indan-1-ol + NADP+ -> ? [Macaca fascicularis]; (S)-indan-1-ol + NADP+ <=> ? + NADPH (dehydrogenase activity) [Macaca fascicularis, Macaca fuscata fuscata]; (S)-tetralol + NADP+ -> ? [Macaca fascicularis]; (S)-tetralol + NADP+ <=> ? + NADPH (dehydrogenase activity) [Macaca fascicularis, Macaca fuscata fuscata]; 4-chromanol + NADP+ <=> ? + NADPH (dehydrogenase activity) [Macaca fascicularis, Macaca fuscata fuscata]; 4-chromanol + NADP+ <=> ? [Macaca fascicularis]; no substrate: befunolol, prostaglandin D2, progesterone [Macaca fuscata fuscata]; S-(+)-1,2,3,4-tetrahydronaphth-1-ol + NADP+ -> ? + NADPH [Macaca fascicularis]; S-(+)-1,2,3,4-tetrahydronaphth-1-ol + NADP+ <=> ? + NADPH (dehydrogenase activity) [Macaca fascicularis]; trans-1,2-dihydrobenzene-1,2-diol + NAD(P)+ -> catechol + NAD(P)H [Macaca fascicularis]; trans-benzene dihydrodiol + NADP+ <=> ? + NADPH (dehydrogenase activity) [Macaca fascicularis, Macaca fuscata fuscata]
Cofactors: NADP+ [Macaca fuscata fuscata]
KM: 0.025 mM for trans-benzene dihydrodiol (pH 7.4, 25°C) [Macaca fuscata fuscata]; 0.029 mM for (S)-tetralol (pH 7.4, 25°C) [Macaca fascicularis]; 0.056 mM for (R)-tetralol (pH 7.4, 25°C) [Macaca fascicularis]; 0.073 mM for 4-chromanol (pH 7.4, 25°C) [Macaca fascicularis]; 0.076 mM for (S)-indan-1-ol (pH 7.4, 25°C) [Macaca fascicularis]; 0.307 mM for (S)-tetralol (pH 7.4, 25°C) [Macaca fuscata fuscata]; 0.34 mM for 4-chromanol (pH 7.4, 25°C) [Macaca fuscata fuscata]; 0.382 mM for (R)-tetralol (pH 7.4, 25°C) [Macaca fuscata fuscata]; 0.42 mM for (S)-indan-1-ol (pH 7.4, 25°C) [Macaca fuscata fuscata]; 0.72 mM for trans-benzene dihydrodiol (pH 7.4, 25°C) [Macaca fascicularis]
kcat: 24.6 s-1 for trans-benzene dihydrodiol (pH 7.4, 25°C) [Macaca fascicularis]; 84 s-1 for (R)-tetralol (pH 7.4, 25°C) [Macaca fascicularis]; 90 s-1 for trans-benzene dihydrodiol (pH 7.4, 25°C) [Macaca fuscata fuscata]; 150 s-1 for 4-chromanol (pH 7.4, 25°C) [Macaca fuscata fuscata]; 1200 s-1 for (S)-indan-1-ol (pH 7.4, 25°C) [Macaca fuscata fuscata]; 1320 s-1 for (S)-tetralol (pH 7.4, 25°C) [Macaca fascicularis]; 2040 s-1 for (S)-indan-1-ol (pH 7.4, 25°C) [Macaca fascicularis]; 2160 s-1 for (S)-tetralol (pH 7.4, 25°C) [Macaca fuscata fuscata]; 2520 s-1 for (R)-tetralol (pH 7.4, 25°C) [Macaca fuscata fuscata]; 2880 s-1 for 4-chromanol (pH 7.4, 25°C) [Macaca fascicularis]
Specific activity: 3.9 µmol/min/mg (pH 7.4, 25°C) [Macaca fascicularis, Macaca fuscata fuscata]
Source tissue: liver [Macaca fascicularis, Macaca fuscata fuscata]
Subunits: x * 36000, SDS-PAGE [Macaca fascicularis, Macaca fuscata fuscata]
Molecular weight: 36000 Da (x * 36000, SDS-PAGE) [Macaca fascicularis, Macaca fuscata fuscata]
pH optimum: 7.4 (assay at) [Macaca fascicularis, Macaca fuscata fuscata]
Temperature optimum: 25 °C (assay at) [Macaca fascicularis, Macaca fuscata fuscata]

Wang, L.S.; Chow, K.C.; Wu, Y.C.; Lin, T.Y.; Li, W.Y. Inverse expression of dihydrodiol dehydrogenase and glutathione-S-transferase in patients with esophageal squamous cell carcinoma (2004), Int. J. Cancer, 111, 246-251.
Organisms: Homo sapiens
Protein: patients with esophageal squamous cell carcinoma
Application: medicine (enzyme overexpression is detected in 66.9% of pathological sections and in 41.6% of metastatic lymph nodes in patients with esophageal squamous cell carcinoma, the major isoform is DDH2. Enzyme overexpression is positively correlated with smoking habit, tumor stage, number of metastatic lymph nodes, lymphovascular invasion and COX-2 expression, and inversely correlated with glutathione-S-transferase and nm23-HI expression. Patients with low enzyme expression have significantly lower incidence of tumor recurrences and better survival)

Deng, H.B.; Parekh, H.K.; Chow, K.C.; Simpkins, H. Increased expression of dihydrodiol dehydrogenase induces resistance to cisplatin in human ovarian carcinoma cells (2002), J. Biol. Chem., 277, 15035-15043.
Organisms: Homo sapiens
Substrates and products: 1-acenaphthol + NADP+ -> acenaphthylen-1-ol + NADPH; 1-indanol + NADP+ -> 3H-inden-1-ol + NADPH; camphorquinone + NADPH -> ?
Cofactors: NADPH
Inhibitors (-): carboplatin (50% inhibition at 0.036 mM, 2008 cells, at 0.578 mM, 2008/C13* cells, at 0.097 mM, cells constitutively overexpressing enzyme); cisplatin (50% inhibition at 0.002 mM, 2008 cells, at 0.019 mM, 2008/C13* cells, at 0.016 mM, cells constitutively overexpressing enzyme)
Specific activity: 500 µmol/min/mg (substrate 1-indanol, 2008 cells); 2000 µmol/min/mg (substrate 1-indanol, 2008 cells constitutively overexpressing enzyme); 6000 µmol/min/mg (substrate 1-indanol, 2008/C13* cells); 7000 µmol/min/mg (substrate 1-acenaphthol, 2008 cells); 26000 µmol/min/mg (substrate 1-acenaphthol, 2008 cells constitutively overexpressing enzyme); 33000 µmol/min/mg (substrate 1-acenaphthol, 2008/C13* cells); 35000 µmol/min/mg (substrate camphorquinone, 2008 cells); 65000 µmol/min/mg (substrate camphorquinone, 2008/C13* cells); 71000 µmol/min/mg (substrate camphorquinone, 2008 cells constitutively overexpressing enzyme)
Source tissue: carcinoma cell (cisplatin-sensitive ovarian carcinoma cell line 2008 and its cisplatin-resistant variant 2008/C13*); ovary (cisplatin-sensitive ovarian carcinoma cell line 2008 and its cisplatin-resistant variant 2008/C13*)
Variants: constitutive overexpression of enzyme in 2008 cells leads to induction of cisplatin resistance. In cisplatin-resistant cell-line 2008/C13*, differential expression of enzyme and four more genes is found

Yang, M.D.; Wu, C.C.; Chiou, S.H.; Chiu, C.F.; Lin, T.Y.; Chiang, I.P.; Chow, K.C. Reduction of dihydrodiol dehydrogenase expression in resected hepatocellular carcinoma (2003), Oncol. Rep., 10, 271-276.
Organisms: Homo sapiens
Source tissue: liver (resected hepatocellular carcinoma)
Application: medicine (expression of enzyme isoforms 1 and 2 is detected in 59.6% of pathologicla sections, enzyme expression is significantly higher in patients with tumor size over 2 cm, an in those who had early local recurrence. enzyme expression correlates with those of COX-2, interleukin-6, microsomal epoxide hydrolase and soluble epoxide hydrolase in patients. It is inversely correlated with expression of glutathione S-transferase and NADPH p450 reductase)

Tang, D.W.; Chang, K.W.; Chi, C.W.; Liu, T.Y. Hydroxychavicol modulates benzo[a]pyrene-induced genotoxicity through induction of dihydrodiol dehydrogenase (2004), Toxicol. Lett., 152, 235-243.
Organisms: Homo sapiens
Natural substrates and products: enzyme-mediated oxidative damage is involved in the hydroxychavicol and benzo[a]pyrene-induced toxic effects
Source tissue: carcinoma cell (human oral epidermal carcinoma cell line OEC-M1, enzyme expression is induced by pretreatment with hydroxychavicol)

Hung, J.J.; Chow, K.C.; Wang, H.W.; Wang, L.S. Expression of dihydrodiol dehydrogenase and resistance to chemotherapy and radiotherapy in adenocarcinoma cells of lung (2006), Anticancer Res., 26, 2949-2956.
Organisms: Homo sapiens
Source tissue: NCI-H1437 cell (lung adenocarcinoma cell line); NCI-H1684 cell (lung adenocarcinoma cell line); NCI-H2009 cell (lung adenocarcinoma cell line); NCI-H2087 cell (lung adenocarcinoma cell line); NCI-H2126 cell (lung adenocarcinoma cell line); NCI-H23 cell (lung adenocarcinoma cell line)
Variants: overexpression of enzyme in lung adenocarcinoma cell lines results in a much higher resistance to doxorubicin, cisplatin and irradiation. Isoforms DDH2 and DDH1 transfectants show higher drug and radiation resistance than DDH3 transfectants
Application: medicine (resistance to doxorubicin and cisplatin in lung adenocarcinoma cell lines is closely associated with enzyme isoforms DDH1 and DDH2 activity)
Names used: DDH1; DDH2

Cheng, Y.W.; Tsai, H.J.; Wu, J.Y.; Hsu, Y.F.; Chen, C.Y.; Hao, N.J.; Lee, H. A possible role for dihydrodiol dehydrogenase in the formation of benzo[a]pyrene-DNA adducts in lung cancer cells and tumor tissues (2006), Environ. Mol. Mutagen., 48, 14-21.
Organisms: Homo sapiens
Protein: role of enzyme in formation of benzo[a]pyrene adducts
Source tissue: CL-3 cell (lung cancer cell line, high expression of enzyme isoform DDH1 and enzyme CYP1A1, and high level of DNA-benzo[a]pyrene adducts); CL1-1 cell (lung cancer cell line, high expression of enzyme isoform DDH1 and enzyme CYP1A1, and high level of DNA-benzo[a]pyrene adducts); lung (lung cancer cell lines)
Variants: knock down of enzyme isoform DHH1 expression by siRNA in CL-3 cells results in 1.4- to 2.2fold increase in DNA-benzo[a]pyrene adducts
Application: medicine (reduction of enzyme expression in lung tumors may contribute to an increase in DNA adduct levels and may partly be responsible for the higher susceptibility of female lung cancer patients to DNA damage. Detection of DNA adducts correlates with CYP1A1-positive tumors, but not with isoform DDH1-positive tumors)

Chen, Y.J.; Yuan, C.C.; Chow, K.C.; Wang, P.H.; Lai, C.R.; Yen, M.S.; Wang, L.S. Overexpression of dihydrodiol dehydrogenase is associated with cisplatin-based chemotherapy resistance in ovarian cancer patients (2005), Gynecol. Oncol., 97, 110-117.
Organisms: Homo sapiens
Protein: patients with ovarian cancer
Source tissue: ovary
Application: medicine (enzyme is expressed in a high percentage of primary ovarian tumors and may be associated with cisplatin-based chemotherapy resistance)